SynGO synapse annotation of Syt2
Organism: Rattus norvegicus
Type: Gene Ontology causal activity model
Rationale: Osborne et al perform subcellular fractionation of rat brains and show co-distribution of syt-1 and syt-2 in fractions eluted from a size-exclusion column that are highly enriched in synaptic vesicles (Fig. 1). The presence of syt-1 and syt-2 in these fractions is monitored by immunoblotting using isoform specific antibodies (antigenic sequences in the N-terminal, where sequence similarity between syt-1 and syt-2 is low). The authors suggest that both syts are localized to the same population of SVs and verify their observation by immunoisolation SVs with anti-syt-1 IgGs and WB for SV marker protein synaptobrevin-2 and syt-2. Additionally, Osborne et al solubilize proteins from crude SV fractions from rat cortex and cerebellum with octylglucoside and perform immunoprecipitation with anti-syt-1 antibodies and observe specific enrichment of syt-2 in the IP sample in contrast to e.g. syt-4, suggesting that syt-1 and syt-2 form a hetero-oligomeric complex. Interestingly, stronger immunoblotting signals for syt-2 are detected in the cerebellum in line with observations by others (see Geppert et al 1991 in additional literature). 22/11/2017 Pim - Based on the known transmembrane topology of the protein, the "integral component of ... membrane" term was chosen.. Experimental description: Materials and Methods: Synaptic Vesicle Purification and Immunoisolation-SSV from rat brain cortex were prepared following the method of Huttner et al. (49) with minor variations.
Gene products: Syt2

Annotated activities:
1. activity of Syt2 [PMID 9867811]
   occurs in: synaptic vesicle membrane (part of cerebral cortex) [PMID 9867811]